# hypothetical protein (PA0344)

Organism: Pseudomonas aeruginosa PAO1
Location: Cytoplasmic
Specific function: GTP binding

## Gene Ontology
Function: GTP binding